# RNA polymerase sigma-H factor
KEGG ortholog K27000
Symbol: sigH

## Functional classification
* KEGG Orthology (KO) > Brite Hierarchies > Protein families: genetic information processing > Transcription machinery
* Transcription machinery > Prokaryotic type > Bacterial type > RNA polymerase > Sigma factors

## Genes in model organisms
* Bacillus subtilis subsp. subtilis 168: sigH

## Cross-references
* COG: COG1595
* GO: 0016987

## References
* Delumeau O et al. The dynamic protein partnership of RNA polymerase in Bacillus subtilis. Proteomics 11:2992-3001 (2011) PMID:21710567
* Dubnau E et al. Bacillus sporulation gene spo0H codes for sigma 30 (sigma H). J Bacteriol 170:1054-62 (1988) PMID:3277943
